hsa-miR-1269b
Homo sapiens, miRTarBase

Content: experimentally tested microRNA to target interactions; genes are those of the organism named

Repressed targets with strong evidence (2):
- PTEN (phosphatase and tensin homolog): Luciferase reporter assay, Western blotting, Immunohistochemistry (IHC), qRT-PCR (site AAUUAAUUCCACAGUGUUAC); PMID 32021259
- CDC40 (cell division cycle 40): EMSA, Flow, Luciferase reporter assay, qRT-PCR, Western blot; PMID 27349221

Weak evidence from HITS-CLIP, PMID 19536157 (3):
- P2RY6 (pyrimidinergic receptor P2Y6)
- ARK2C (arkadia (RNF111) C-terminal like ring finger ubiquitin ligase 2C)
- ATAD2B (ATPase family AAA domain containing 2B)

Weak evidence from HITS-CLIP, PMID 23313552 (3):
ACACA, PLAGL2, REPIN1

Weak evidence from HITS-CLIP, PMID 23824327 (8):
DENND6A, CMKLR1, SPANXN5, MGAT5, OR6A2, ITPRIPL1, MYO18A, SPANXN1

Weak evidence from PAR-CLIP, PMID 20371350 (2):
OPHN1, ZNF425

Weak evidence from PAR-CLIP, PMID 22012620 (2):
- ESYT2 (extended synaptotagmin 2)
- KCNMB1 (potassium calcium-activated channel subfamily M regulatory beta subunit 1)

Weak evidence from PAR-CLIP, PMID 22291592 (1):
- FITM2 (fat storage inducing transmembrane protein 2)

Weak evidence from PAR-CLIP, PMID 23446348 (3):
EN2 H2AC11 KCTD15

Weak evidence from PAR-CLIP, PMID 23592263 (6):
CACNA2D3, H6PD, SCD, LHFPL3, SLC38A2, SACK1G

Weak evidence from PAR-CLIP, PMID 24398324 (1):
C6orf120

Weak evidence from PAR-CLIP, PMID 26701625 (4):
- CBX6 (chromobox 6)
- LMNB2 (lamin B2)
- FBRS (fibrosin)
- E2F6 (E2F transcription factor 6)

Weak evidence from PAR-CLIP, PMID 27292025 (1):
CAB39
